Curated chemical-gene interactions, Comparative Toxicogenomics Database (part 2 of 3)
Organism: Rattus norvegicus

- [manganese chloride results in increased abundance of the compound] which results in increased phosphorylation of MAPK1 protein (PMID 32574669)
- U 0126 inhibits the reaction [the compound results in increased phosphorylation of MAPK1 protein] (PMID 16787641)
- 6-hydroxy-2,5,7,8-tetramethylchroman-2-carboxylic acid inhibits the reaction [the compound results in increased phosphorylation of MAPK3 protein] (PMID 22427945)
- Deferoxamine promotes the reaction [the compound results in increased phosphorylation of MAPK3 protein] (PMID 11933051)
- GW 506033X promotes the reaction [[manganese chloride results in increased abundance of the compound] which results in increased phosphorylation of MAPK3 protein] (PMID 32574669)
- [manganese chloride results in increased abundance of the compound] which results in increased phosphorylation of MAPK3 protein (PMID 32574669)
- U 0126 inhibits the reaction [the compound results in increased phosphorylation of MAPK3 protein] (PMID 16787641)
- [manganese chloride results in increased abundance of the compound] which results in increased phosphorylation of MAPK8 protein (PMID 30951808, 32574669)
- pyrazolanthrone inhibits the reaction [[manganese chloride results in increased abundance of the compound] which results in increased phosphorylation of MAPK8 protein] (PMID 32574669)
- [the compound co-treated with NGF protein] results in decreased expression of MDM2 protein (PMID 25791630)
- PPM1D protein inhibits the reaction [[the compound co-treated with NGF protein] results in decreased expression of MDM2 protein] (PMID 25791630)
- [manganese chloride results in increased abundance of the compound] which results in increased expression of MIR125B1 mRNA (PMID 31555879)
- [manganese chloride results in increased abundance of the compound] which results in decreased expression of MIR582 mRNA (PMID 31555879)
- Ethanol promotes the reaction [[manganese chloride results in increased abundance of the compound] which results in increased activity of MPO protein] (PMID 30844427, 33314588)
- [manganese chloride results in increased abundance of the compound] promotes the reaction [Ethanol results in increased activity of MPO protein] (PMID 30844427)
- [manganese chloride results in increased abundance of the compound] which results in increased activity of MPO protein (PMID 30844427, 33314588)
- [Aluminum co-treated with Lead co-treated with Mercury co-treated with the compound co-treated with Selenium] results in decreased expression of NFE2L2 protein (PMID 37415728)
- [Aluminum co-treated with Lead co-treated with Mercury co-treated with the compound co-treated with Zinc] results in decreased expression of NFE2L2 protein (PMID 37415728)
- [Aluminum co-treated with Lead co-treated with Mercury co-treated with the compound] results in decreased expression of NFE2L2 protein (PMID 37415728)
- the compound results in increased expression of and results in increased localization of NFE2L2 protein (PMID 17573173)
- [Aluminum co-treated with Lead co-treated with Mercury co-treated with the compound co-treated with Zinc] results in decreased expression of NFKB1 protein (PMID 37415728)
- [Aluminum co-treated with Lead co-treated with Mercury co-treated with the compound] results in decreased expression of NFKB1 protein (PMID 37415728)
- [the compound co-treated with NGF protein] results in decreased expression of PPM1D protein (PMID 25791630)
- [the compound co-treated with NGF protein] results in increased cleavage of PARP1 protein (PMID 25791630)
- [the compound co-treated with NGF protein] results in increased expression of and affects the localization of TP53 protein (PMID 25448048)
- [the compound co-treated with NGF protein] results in increased phosphorylation of and results in increased expression of TP53 protein (PMID 25791630)
- PPM1D mutant form promotes the reaction [[the compound co-treated with NGF protein] results in increased cleavage of PARP1 protein] (PMID 25791630)
- PPM1D mutant form promotes the reaction [[the compound co-treated with NGF protein] results in increased phosphorylation of TP53 protein] (PMID 25791630)
- PPM1D protein inhibits the reaction [[the compound co-treated with NGF protein] results in decreased cleavage of PARP1 protein] (PMID 25791630)
- PPM1D protein inhibits the reaction [[the compound co-treated with NGF protein] results in increased phosphorylation of TP53 protein] (PMID 25791630)
- [Curcumin co-treated with the compound] inhibits the reaction [Kainic Acid results in increased expression of NOS2 mRNA] (PMID 17827730)
- [diacetylcurcumin co-treated with the compound] inhibits the reaction [Kainic Acid results in increased expression of NOS2 mRNA] (PMID 17827730)
- [the compound results in increased abundance of Reactive Oxygen Species] promotes the reaction [Lipopolysaccharides results in increased expression of NOS2 protein] (PMID 15010209)
- the compound results in increased expression of and results in increased activity of NOS2 protein (PMID 24777576)
- the compound promotes the reaction [Enkephalin, Ala(2)-MePhe(4)-Gly(5)- binds to OPRD1 protein] (PMID 2162496)
- Zinc inhibits the reaction [the compound promotes the reaction [Enkephalin, Ala(2)-MePhe(4)-Gly(5)- binds to OPRD1 protein]] (PMID 2162496)
- the compound promotes the reaction [Enkephalin, Ala(2)-MePhe(4)-Gly(5)- binds to OPRK1 protein] (PMID 2162496)
- the compound promotes the reaction [Enkephalin, Ala(2)-MePhe(4)-Gly(5)- binds to OPRM1 protein] (PMID 2162496)
- Zinc inhibits the reaction [the compound promotes the reaction [Enkephalin, Ala(2)-MePhe(4)-Gly(5)- binds to OPRM1 protein]] (PMID 2162496)
- the compound affects the reaction [P4HB protein binds to SNCA protein] (PMID 24777576)
- the compound results in increased expression of and results in increased activity of P4HB protein (PMID 24777576)
- Rolipram inhibits the reaction [the compound results in increased expression of PDE4B protein] (PMID 31161640)
- [1,1-bis(3'-indolyl)-1-(4-trifluoromethylphenyl)methane binds to and results in increased activity of PPARG protein] inhibits the reaction [the compound results in increased chemical synthesis of Nitric Oxide] (PMID 18041089)
- [manganese chloride results in increased abundance of the compound] which results in increased activity of PRKACA protein (PMID 30951808)
- the compound promotes the reaction [PRKCD protein binds to SLC1A5 protein] (PMID 21812036)
- the compound promotes the reaction [PRKCD protein binds to SLC38A3 protein] (PMID 21812036)
- the compound results in increased cleavage of and results in increased activity of PRKCD protein (PMID 21812036, 25416158)
- [Curcumin co-treated with the compound] inhibits the reaction [Kainic Acid results in increased expression of PTGS2 mRNA] (PMID 17827730)
- [diacetylcurcumin co-treated with the compound] inhibits the reaction [Kainic Acid results in increased expression of PTGS2 mRNA] (PMID 17827730)
- Ethanol promotes the reaction [[manganese chloride results in increased abundance of the compound] which results in increased expression of PTGS2 protein] (PMID 30844427, 33314588)
- [manganese chloride results in increased abundance of the compound] promotes the reaction [Ethanol results in increased expression of PTGS2 protein] (PMID 30844427)
- [manganese chloride results in increased abundance of the compound] which results in increased expression of PTGS2 protein (PMID 30844427, 33314588)
- 1-(4-(6-bromobenzo(1,3)dioxol-5-yl)-3a,4,5,9b-tetrahydro-3H-cyclopenta(c)quinolin-8-yl)ethanone inhibits the reaction [the compound affects the localization of RELA protein] (PMID 22645130)
- Ethanol promotes the reaction [[manganese chloride results in increased abundance of the compound] which results in increased expression of RELA protein] (PMID 33314588)
- [manganese chloride results in increased abundance of the compound] which results in increased expression of RELA protein (PMID 33314588)
- the compound promotes the reaction [YY1 protein binds to RELA protein] (PMID 24469401)
- [Deferoxamine co-treated with the compound] results in increased expression of SLC11A2 (PMID 11933051)
- Iron inhibits the reaction [SLC11A2 protein results in increased uptake of the compound] (PMID 17116743)
- [manganese chloride results in increased expression of SLC11A2 protein] which results in increased abundance of the compound (PMID 25575534)
- [[manganese chloride results in increased expression of SLC11A2 protein] which results in increased abundance of the compound] which affects the abundance of Copper (PMID 25575534)
- the compound promotes the reaction [SLC11A2 protein results in increased transport of Iron] (PMID 18849539)
- [the compound results in increased expression of SLC11A2 protein] which results in increased abundance of the compound (PMID 25575534)
- [[the compound results in increased expression of SLC11A2 protein] which results in increased abundance of the compound] which affects the abundance of Copper (PMID 25575534)
- SLC11A2 protein affects the reaction [the compound results in increased transport of Iron] (PMID 18849539)
- SLC11A2 protein mutant form results in decreased metabolism of the compound (PMID 17116743)
- SLC11A2 protein mutant form results in decreased uptake of the compound (PMID 17116743)
- SLC11A2 protein results in increased abundance of the compound (PMID 25575534)
- 1,3-dimethylthiourea inhibits the reaction [the compound results in increased expression of SLC12A2 protein] (PMID 25817889)
- 1,3-dimethylthiourea inhibits the reaction [the compound results in increased oxidation of SLC12A2 protein] (PMID 25817889)
- Bumetanide inhibits the reaction [the compound results in increased expression of SLC12A2 protein] (PMID 25817889)
- Bumetanide inhibits the reaction [the compound results in increased oxidation of SLC12A2 protein] (PMID 25817889)
- Bumetanide inhibits the reaction [the compound results in increased phosphorylation of and results in increased activity of SLC12A2 protein] (PMID 25817889)
- manganese(III)-tetrakis(4-benzoic acid)porphyrin inhibits the reaction [the compound results in increased expression of SLC12A2 protein] (PMID 25817889)
- manganese(III)-tetrakis(4-benzoic acid)porphyrin inhibits the reaction [the compound results in increased oxidation of SLC12A2 protein] (PMID 25817889)
- the compound results in increased phosphorylation of and results in increased activity of SLC12A2 protein (PMID 25817889)
- tempol inhibits the reaction [the compound results in increased expression of SLC12A2 protein] (PMID 25817889)
- tempol inhibits the reaction [the compound results in increased oxidation of SLC12A2 protein] (PMID 25817889)
- Uric Acid inhibits the reaction [the compound results in increased expression of SLC12A2 protein] (PMID 25817889)
- Uric Acid inhibits the reaction [the compound results in increased phosphorylation of and results in increased activity of SLC12A2 protein] (PMID 25817889)
- Vitamin E inhibits the reaction [the compound results in increased expression of SLC12A2 protein] (PMID 25817889)
- Vitamin E inhibits the reaction [the compound results in increased phosphorylation of and results in increased activity of SLC12A2 protein] (PMID 25817889)
- 1-(4-(6-bromobenzo(1,3)dioxol-5-yl)-3a,4,5,9b-tetrahydro-3H-cyclopenta(c)quinolin-8-yl)ethanone inhibits the reaction [the compound results in decreased expression of SLC1A2 mRNA] (PMID 22645130)
- 1-(4-(6-bromobenzo(1,3)dioxol-5-yl)-3a,4,5,9b-tetrahydro-3H-cyclopenta(c)quinolin-8-yl)ethanone inhibits the reaction [the compound results in decreased expression of SLC1A2 protein] (PMID 22645130)
- Butyric Acid inhibits the reaction [the compound results in decreased expression of SLC1A2 mRNA] (PMID 24469401)
- the compound promotes the reaction [YY1 protein binds to SLC1A2 promoter] (PMID 24469401)
- romidepsin inhibits the reaction [the compound results in decreased expression of SLC1A2 mRNA] (PMID 24469401)
- trichostatin A inhibits the reaction [the compound results in decreased expression of SLC1A2 mRNA] (PMID 24469401)
- Valproic Acid inhibits the reaction [the compound results in decreased expression of SLC1A2 mRNA] (PMID 24469401)
- Vorinostat inhibits the reaction [the compound results in decreased expression of SLC1A2 mRNA] (PMID 24469401)
- YY1 protein affects the reaction [the compound results in decreased expression of SLC1A2 mRNA] (PMID 24469401)
- Estradiol inhibits the reaction [the compound results in decreased expression of SLC1A3 mRNA] (PMID 19453300)
- Estradiol inhibits the reaction [the compound results in decreased expression of SLC1A3 protein] (PMID 19453300)
- Tamoxifen inhibits the reaction [the compound results in decreased expression of SLC1A3 mRNA] (PMID 19453300)
- Tamoxifen inhibits the reaction [the compound results in decreased expression of SLC1A3 protein] (PMID 19453300)
- the compound inhibits the reaction [SLC39A8 protein results in increased import of Iron] (PMID 22898811)
- SLC39A8 protein results in increased import of the compound (PMID 22898811)
- the compound promotes the reaction [SNCA protein binds to and results in increased expression of SNCA protein] (PMID 24777576)
- [manganese chloride results in increased abundance of the compound] which results in decreased expression of SOD1 mRNA (PMID 38129942)
- [manganese chloride results in increased abundance of the compound] which results in decreased expression of SOD1 protein (PMID 38129942)
- 2-oxothiazolidine-4-carboxylic acid promotes the reaction [the compound results in increased expression of SOD2 protein] (PMID 24787138)
- [manganese chloride results in increased abundance of the compound] which results in decreased expression of SOD2 mRNA (PMID 38129942)
- [manganese chloride results in increased abundance of the compound] which results in decreased expression of SOD2 protein (PMID 38129942)
- the compound inhibits the reaction [Cadmium Chloride results in decreased activity of SOD2 protein] (PMID 12204541)
- the compound results in increased phosphorylation of and results in increased activity of SP1 protein (PMID 22975163)
- aspartyl-glutamyl-valyl-aspartal inhibits the reaction [the compound results in increased cleavage of SPTAN1 protein] (PMID 21985864)
- calpain inhibitor III inhibits the reaction [the compound results in increased cleavage of SPTAN1 protein] (PMID 21985864)
- quinoline-val-asp(OMe)-CH2-OPH inhibits the reaction [the compound results in increased cleavage of SPTAN1 protein] (PMID 21985864)
- [Iron deficiency co-treated with the compound] results in increased expression of TF protein (PMID 17060373)
- [manganese chloride results in increased abundance of the compound] which results in decreased expression of TH protein (PMID 38129942)
- [Aluminum co-treated with Lead co-treated with Mercury co-treated with the compound] results in increased expression of TNF protein (PMID 37415728)
- Ethanol promotes the reaction [[manganese chloride results in increased abundance of the compound] which results in increased expression of TNF protein] (PMID 33314588)
- [manganese chloride results in increased abundance of the compound] which results in increased expression of TNF protein (PMID 33314588)
- the compound inhibits the reaction [Lipopolysaccharides results in increased secretion of TNF protein] (PMID 18547589)
- Ethanol promotes the reaction [[manganese chloride results in increased abundance of the compound] which results in increased expression of TP53 protein] (PMID 30844427, 33314588)
- [manganese chloride results in increased abundance of the compound] which results in increased expression of TP53 protein (PMID 30844427, 33314588)
- the compound results in increased phosphorylation of and results in increased expression of TP53 protein (PMID 25791630)
- TP53 protein results in increased susceptibility to the compound (PMID 25791630)
- 1,2-dioctanoylglycerol promotes the reaction [TRPC6 protein results in increased uptake of the compound] (PMID 11535132)
- 1-oleoyl-2-acetoyl-sn-glycerol promotes the reaction [TRPC6 protein results in increased uptake of the compound] (PMID 11535132)
- Acetylcholine promotes the reaction [TRPC6 protein results in increased uptake of the compound] (PMID 11535132)
- Flufenamic Acid inhibits the reaction [1-oleoyl-2-acetoyl-sn-glycerol promotes the reaction [TRPC6 protein results in increased uptake of the compound]] (PMID 11535132)
- TRPC6 protein results in increased uptake of the compound (PMID 11535132)
- TRPM7 protein results in increased uptake of the compound (PMID 16428268)
- astressin inhibits the reaction [UCN protein inhibits the reaction [Thapsigargin results in increased uptake of the compound]] (PMID 17885217)
- UCN protein inhibits the reaction [Thapsigargin results in increased uptake of the compound] (PMID 17885217)
- [manganese chloride results in increased abundance of the compound] which results in increased expression of XBP1 protein alternative form (PMID 32574669)
- [manganese chloride results in increased abundance of the compound] which results in increased splicing of XBP1 mRNA (PMID 32574669)

Effects on cell and tissue processes:
- [the compound promotes the reaction [[TNF protein co-treated with IFNG protein] promotes the reaction [NOS2 protein results in increased chemical synthesis of Nitric Oxide]]] which results in increased activation of cysteine-type endopeptidase activity involved in apoptotic process, in PC12 Cells (PMID 16168523)
- NFKBIA protein affects the reaction [[the compound promotes the reaction [[TNF protein co-treated with IFNG protein] promotes the reaction [NOS2 protein results in increased chemical synthesis of Nitric Oxide]]] which results in increased activation of cysteine-type endopeptidase activity involved in apoptotic process], in PC12 Cells (PMID 16168523)
- the compound results in increased activation of cysteine-type endopeptidase activity involved in apoptotic process by cytochrome c, in Mesencephalon, Dopaminergic Neurons, Cell Line (PMID 25416158)
- KHSRP protein affects the reaction [the compound results in increased apoptotic process], in Neurons (PMID 25027559)
- [manganese chloride results in increased abundance of the compound] which results in increased apoptotic process, in PC12 Cells (PMID 30951808)
- [manganese chloride results in increased abundance of the compound] which results in increased apoptotic process, in Cochlea, Hair Cells, Auditory (PMID 30991096)
- [manganese chloride results in increased abundance of the compound] which results in increased apoptotic process, in Basal Ganglia, Neurons (PMID 32659473)
- [manganese chloride results in increased abundance of the compound] which results in increased apoptotic process, in Basal Ganglia, Astrocytes (PMID 32659473)
- [the compound co-treated with NGF protein] results in increased apoptotic process, in PC12 Cells (PMID 25791630)
- the compound results in increased apoptotic process, in Neurons (PMID 25027559)
- the compound results in increased apoptotic process, in Brain (PMID 24777576)
- the compound results in increased apoptotic process, in PC12 Cells (PMID 31161640)
- PPM1D protein inhibits the reaction [[the compound co-treated with NGF protein] results in increased apoptotic process], in PC12 Cells (PMID 25791630)
- rhodioloside inhibits the reaction [[manganese chloride results in increased abundance of the compound] which results in increased apoptotic process], in Cochlea, Hair Cells, Auditory (PMID 30991096)
- Rolipram inhibits the reaction [the compound results in increased apoptotic process], in PC12 Cells (PMID 31161640)
- [Zinc co-treated with Copper co-treated with the compound co-treated with Potassium Dichromate co-treated with Nickel co-treated with Cadmium co-treated with Lead co-treated with Mercury] affects bile acid metabolic process, in Liver (PMID 30090589)
- [[Zinc co-treated with Copper co-treated with the compound co-treated with Potassium Dichromate co-treated with Nickel co-treated with Cadmium co-treated with Lead co-treated with Mercury] affects bile acid metabolic process] which results in increased abundance of Bile Acids and Salts, in Liver (PMID 30090589)
- the compound results in decreased biogenic amine metabolic process, in Prefrontal Cortex (PMID 31560393)
- the compound results in decreased biogenic amine metabolic process, in Corpus Striatum (PMID 31560393)
- [manganese chloride results in increased abundance of the compound] which results in increased calcium ion import, in PC12 Cells, Intracellular Space (PMID 30951808)
- the compound affects cAMP biosynthetic process, in PC12 Cells (PMID 31161640)
- [the compound affects cAMP biosynthetic process] which results in decreased abundance of Cyclic AMP, in PC12 Cells (PMID 31161640)
- Rolipram inhibits the reaction [[the compound affects cAMP biosynthetic process] which results in decreased abundance of Cyclic AMP], in PC12 Cells (PMID 31161640)
- calpain inhibitor III inhibits the reaction [the compound results in increased cell death], in Corpus Striatum (PMID 21985864)
- the compound inhibits the reaction [[tert-Butylhydroperoxide co-treated with Iron] results in increased cell death], in Hepatocytes (PMID 1417959)
- the compound results in increased cell death, in Corpus Striatum (PMID 21985864)
- [manganese chloride results in increased abundance of the compound] which results in decreased cell population proliferation, in Basal Ganglia, Neurons (PMID 32659473)
- [manganese chloride results in increased abundance of the compound] which results in increased cell population proliferation, in Basal Ganglia, Neuroglia (PMID 32659473)
- [the compound co-treated with NGF protein] results in decreased cell population proliferation, in PC12 Cells (PMID 25791630)
- the compound results in decreased cell population proliferation, in PC12 Cells (PMID 22982731)
- the compound results in decreased cell population proliferation, in Dopaminergic Neurons (PMID 22542671)
- the compound results in decreased cell population proliferation, in Dentate Gyrus, Neurons (PMID 29579278)
- the compound results in increased cell population proliferation, in Mammary Glands, Animal, Epithelial Cells (PMID 24845367)
- PPM1D protein inhibits the reaction [[the compound co-treated with NGF protein] results in decreased cell population proliferation], in PC12 Cells (PMID 25791630)
- TP53 protein affects the reaction [[the compound co-treated with NGF protein] results in decreased cell population proliferation], in PC12 Cells (PMID 25791630)
- the compound affects cellular copper ion homeostasis, in Blood-Brain Barrier (PMID 24614235)
- GW 506033X inhibits the reaction [[manganese chloride results in increased abundance of the compound] which results in decreased cellular metabolic process], in PC12 Cells (PMID 32574669)
- [manganese chloride results in increased abundance of the compound] which results in decreased cellular metabolic process, in PC12 Cells (PMID 32574669)
- the compound results in decreased cellular metabolic process, in PC12 Cells (PMID 31161640)
- GW 506033X inhibits the reaction [[manganese chloride results in increased abundance of the compound] which results in increased cellular response to DNA damage stimulus], in PC12 Cells (PMID 32574669)
- [manganese chloride results in increased abundance of the compound] which results in increased cellular response to DNA damage stimulus, in PC12 Cells (PMID 32574669)
- the compound results in increased cellular response to DNA damage stimulus, in Kidney (PMID 23339144)
- Silymarin inhibits the reaction [the compound results in increased cellular response to DNA damage stimulus], in Kidney (PMID 23339144)
- [[the compound results in increased expression of SLC11A2 protein] which affects manganese ion homeostasis] which affects copper ion homeostasis, in Lateral Ventricles (PMID 25575534)
- [[[the compound results in increased expression of SLC11A2 protein] which affects manganese ion homeostasis] which affects copper ion homeostasis] which results in increased neurogenesis, in Lateral Ventricles (PMID 25575534)
- the compound affects copper ion transport, in Blood-Brain Barrier (PMID 24614235)
- [Aluminum co-treated with Lead co-treated with Mercury co-treated with the compound co-treated with Selenium] results in increased detection of oxidative stress, in Cerebral Cortex (PMID 37415728)
- [[Aluminum co-treated with Lead co-treated with Mercury co-treated with the compound co-treated with Selenium] results in increased detection of oxidative stress] which results in increased abundance of Nitric Oxide, in Cerebral Cortex (PMID 37415728)
- [Aluminum co-treated with Lead co-treated with Mercury co-treated with the compound co-treated with Zinc co-treated with Selenium] results in increased detection of oxidative stress, in Cerebellum (PMID 37415728)
- [[Aluminum co-treated with Lead co-treated with Mercury co-treated with the compound co-treated with Zinc co-treated with Selenium] results in increased detection of oxidative stress] which results in increased abundance of Malondialdehyde, in Cerebellum (PMID 37415728)
- [Aluminum co-treated with Lead co-treated with Mercury co-treated with the compound] results in increased detection of oxidative stress, in Cerebellum (PMID 37415728)
- [Aluminum co-treated with Lead co-treated with Mercury co-treated with the compound] results in increased detection of oxidative stress, in Cerebral Cortex (PMID 37415728)
- [[Aluminum co-treated with Lead co-treated with Mercury co-treated with the compound] results in increased detection of oxidative stress] which results in increased abundance of Malondialdehyde, in Cerebellum (PMID 37415728)

Compound: Manganese (MeSH D008345)
